iAM_Pc455: Tetrahydrobiopterin
Organism: Plasmodium cynomolgi strain B
2 reactions and 1 gene.
The model file names no subsystems; reactions are grouped by the subsystem or pathway that their identifiers have in BiGG, VMH, KEGG or MetaCyc, so a group may be only a fragment of its pathway.

reaction | equation | compartment | EC | gene rule | PMID
6-pyruvoyltetrahydropterin synthase | 2-Amino-4-hydroxy-6-(erythro-1,2,3-trihydroxypropyl)dihydropteridine triphosphate → 6-Pyruvoyl-5,6,7,8-tetrahydropterin + Inorganic triphosphate | cytosol | 4.2.3.12 | PCYB_113000 | -
Sepiapterin reductase | 6-Pyruvoyl-5,6,7,8-tetrahydropterin + 2 H+ + 2 NADPH → 2 NADP+ + Tetrahydrobiopterin | cytosol | 1.1.1.153 | - | -